Increase, DNA methyltransferase expression leads to Increase, hypermethylation of the promotor region of gonadotropin releasing hormone receptor
Key event relationship 1993, AOP-Wiki
Upstream event: Increase, DNA methyltransferase expression
Downstream event: Increase, hypermethylation of the promotor region of gonadotropin releasing hormone receptor

Part of:
- Embryonic Activation of the AHR leading to Reproductive failure, via epigenetic down-regulation of GnRHR (AOP 310)